In the canonical NF‐KB signalling pathway, the NEMO complex composed of IKKɑ/ IKKB /IKK phosphorylates IKB, which leads to its ubiquitination and subsequent proteasomal degradation
Monoclonal Antibodies to Thyrotropin Receptor With Thyroid‐Stimulating Activity Activate the NF‐κB Pathway to Induce Chemokine Expression. Yang Yang, et al. J Cell Mol Med. 2025 Jun;29(11). PMC12158658, F8

In the canonical NF‐κB signalling pathway, the NEMO complex composed of Iκκɑ/ Iκκβ /Iκκ phosphorylates IκB, which leads to its ubiquitination and subsequent proteasomal degradation. P65/p50 transcription factors are released to activate the transcription of target genes. In the non‐canonical NF‐κB signalling pathway, NIK is activated and phosphorylates Iκκ, p100 is phosphorylated and processed into p52, which binds RelB transcription factors and translocates into the nucleus to activate the expression of specific genes. Canonical and non‐canonical NF‐κB signalling pathways together mediate cellular inflammation and immune responses. Created with MedPeer (medpeer.cn)

Possible Homo sapiens genes, matched automatically to the figure's text: CD40, ARHGEF7, ASCC1, H3P40, RELA, SYT1, GORASP1, WNK1, MAP3K14, MAP4K4, RELB, CUX1, NFKB2, OAS3, PMEL, SART3, TPX2, SND1, ASCC2, CXCL10, CXCL11, CXCL12, CXCL13, CXCL14, CXCL9, PF4, CXCL1, CXCL2, CXCL3, CXCL5, CXCL6, CXCL8, PPBP, FKBP4, GTF2H4, PMPCB, PSIP1, H3P42
